Organism: Rattus norvegicus
Source: iPTMnet
Note: the organism is that of the substrates

Substrates (phosphorylation sites) (2):
- Mark1 (microtubule affinity regulating kinase 1): T215 (UniProt); PMID 14517247
- Mark2 (microtubule affinity regulating kinase 2): T208 (UniProt); PMID 14517247

Enzyme: TAOK1
